adenosine 5'-pentaphosphate(6-) (Homo sapiens): relations recorded in HumanCyc
The pairs below are inferred automatically from reactions and complexes. Any citations are for those, not for the pair itself.

adenosine 5'-pentaphosphate(6-) is used to produce adenosine 5'-tetraphosphate(5-).